Glutathione biosynthesis in Rhodopseudomonas palustris (strain ATCC BAA-98 / CGA009)

Class: Sulfur metabolism

Sub-pathway: glutathione from L-cysteine and L-glutamate
Step 2 of 2: Glutathione synthetase, gene gshB (RPA0322), UniProt P61396, EC 6.3.2.3
  gamma-L-glutamyl-L-cysteine + glycine + ATP = glutathione + ADP + phosphate + H(+) [RHEA:13557]
  Cofactors: Mg(2+), Mn(2+)
  Evidence for the pathway: by sequence model
